ModE3 regulon
Variovorax paradoxus S110, RegPrecise 3

Biological process: Tungsten homeostasis
Effector: Tungsten
Regulator family: ModE
Regulator locus tag: Vapar_1577
Regulog: ModE3 - Comamonadaceae
Regulator type: Transcription factor
Regulation mode: repressor (activator)
Size: 3 genes in 1 operons
Method: comparative genomics reconstruction; positions are relative to the first gene's start codon

Regulated operons:
- tupA-tupC-tupB. Site: CTATGCAAAATCCTGCATAG at -74 (score 6.1). Genes: tupA (Vapar_1588): Tungstate ABC-type transporter, permease protein; tupC (Vapar_1589): Tungstate ABC-type transporter, ATP-binding protein; tupB (Vapar_1590): Tungstate ABC-type transporter, substrate-binding protein.
